Pathway: terpenoid biosynthesis
Organism: Pinus contorta (Shore pine) (Lodgepole pine)

Class: Secondary metabolite biosynthesis

Member: (+)-3-carene synthase 1, chloroplastic, gene TPS-(+)3car1, UniProt R9QMW8, EC 4.2.3.107, 4.2.3.113
  (2E)-geranyl diphosphate => (+)-car-3-ene + diphosphate [RHEA:32539] PMID:23679205
  (2E)-geranyl diphosphate => terpinolene + diphosphate [RHEA:25500] PMID:23679205
  Cofactors: Mg(2+), Mn(2+)
  Location: Plastid, chloroplast
  Evidence for the pathway: experimental (PMID:23679205)
Member: (+)-alpha pinene synthase 1, chloroplastic, gene TPS-(+)Apin1, UniProt R9QMW2, EC 4.2.3.121
  (2E)-geranyl diphosphate => (1R,5R)-alpha-pinene + diphosphate [RHEA:32575] PMID:23679205
  Cofactors: Mg(2+), Mn(2+)
  Location: Plastid, chloroplast
  Evidence for the pathway: experimental (PMID:23679205)
Member: (-)-alpha pinene synthase 1, chloroplastic, gene TPS-(-)Apin1, UniProt R9QMR3, EC 4.2.3.119, 4.2.3.120
  (2E)-geranyl diphosphate => (1S,5S)-alpha-pinene + diphosphate [RHEA:25488] PMID:23679205
  (2E)-geranyl diphosphate => (1S,5S)-beta-pinene + diphosphate [RHEA:25496] PMID:23679205
  Cofactors: Mg(2+), Mn(2+)
  Location: Plastid, chloroplast
  Function: Monoterpene synthase (TPS) involved in the biosynthesis of monoterpene natural products included in conifer oleoresin secretions and volatile emissions; these compounds contribute to biotic and abiotic stress defense against herbivores and pathogens (PubMed:23679205). Catalyzes the conversion of (2E)-geranyl diphosphate (GPP) to (-)-alpha-pinene and, to a lower extent, to (-)-beta-pinene (PubMed:23679205).
  Evidence for the pathway: experimental (PMID:23679205)
Member: (-)-beta-phellandrene synthase 1, chloroplastic, gene TPS-(-)Bphell1, UniProt R9QMR4, EC 4.2.3.52
  (2E)-geranyl diphosphate => (-)-beta-phellandrene + diphosphate [RHEA:25492] PMID:23679205
  Cofactors: Mg(2+), Mn(2+)
  Location: Plastid, chloroplast
  Evidence for the pathway: experimental (PMID:23679205)
Member: (-)-beta-phellandrene synthase 2, chloroplastic, gene TPS-(-)Bphell2, UniProt R9QMW3, EC 4.2.3.52
  (2E)-geranyl diphosphate => (-)-beta-phellandrene + diphosphate [RHEA:25492] PMID:23679205
  Cofactors: Mg(2+), Mn(2+)
  Location: Plastid, chloroplast
  Evidence for the pathway: experimental (PMID:23679205)
Member: (-)-beta-pinene synthase 1, chloroplastic, gene TPS-(-)Bpin1, UniProt R9QMQ9, EC 4.2.3.120, 4.2.3.119
  (2E)-geranyl diphosphate => (1S,5S)-beta-pinene + diphosphate [RHEA:25496] PMID:23679205
  (2E)-geranyl diphosphate => (1S,5S)-alpha-pinene + diphosphate [RHEA:25488] PMID:23679205
  Cofactors: Mg(2+), Mn(2+)
  Location: Plastid, chloroplast
  Evidence for the pathway: experimental (PMID:23679205)
Member: (-)-camphene synthase, chloroplastic, gene TPS-(-)camp/(+)Apin1, UniProt R9QMY8, EC 4.2.3.117, 4.2.3.121, 4.2.3.119, 4.2.3.120, 4.2.3.15, 4.2.3.105
  (2E)-geranyl diphosphate => (1S,4R)-camphene + diphosphate [RHEA:25484] PMID:23679205
  (2E)-geranyl diphosphate => (1R,5R)-alpha-pinene + diphosphate [RHEA:32575] PMID:23679205
  (2E)-geranyl diphosphate => tricyclene + diphosphate [RHEA:32687] PMID:23679205
  (2E)-geranyl diphosphate => beta-myrcene + diphosphate [RHEA:16965] PMID:23679205
  (2E)-geranyl diphosphate => (1S,5S)-beta-pinene + diphosphate [RHEA:25496] PMID:23679205
  (2E)-geranyl diphosphate => (1S,5S)-alpha-pinene + diphosphate [RHEA:25488] PMID:23679205
  Cofactors: Mg(2+), Mn(2+)
  Location: Plastid, chloroplast
  Function: Monoterpene synthase (TPS) involved in the biosynthesis of monoterpene natural products included in conifer oleoresin secretions and volatile emissions; these compounds contribute to biotic and abiotic stress defense against herbivores and pathogens (PubMed:23679205). Catalyzes the conversion of (2E)-geranyl diphosphate (GPP) to (-)-camphene, (+)-alpha-pinene and (-)-alpha-pinene, and, to a lower extent, to tricyclene, myrcene and (-)-beta-pinene (PubMed:23679205).
  Evidence for the pathway: experimental (PMID:23679205)
Member: Alpha terpineol synthase, chloroplastic, gene TPS-1,8cin, UniProt R9QMZ0, EC 4.2.3.111, 4.2.3.109, 4.2.3.108, 4.2.3.15
  (2E)-geranyl diphosphate + H2O => (S)-alpha-terpineol + diphosphate [RHEA:32551] PMID:23679205
  (2E)-geranyl diphosphate + H2O => 1,8-cineole + diphosphate [RHEA:32543] PMID:23679205
  (2E)-geranyl diphosphate => beta-myrcene + diphosphate [RHEA:16965] PMID:23679205
  (2E)-geranyl diphosphate => (1S,5S)-sabinene + diphosphate [RHEA:25508] PMID:23679205
  Cofactors: Mg(2+), Mn(2+)
  Location: Plastid, chloroplast
  Evidence for the pathway: experimental (PMID:23679205)
Member: Monoterpene synthase like 1, chloroplastic, gene TPS-mono1, UniProt R9QMY7, EC 4.2.3.-
  Cofactors: Mg(2+), Mn(2+)
  Location: Plastid, chloroplast
  Function: Monoterpene synthase (TPS) involved in the biosynthesis of monoterpene natural products included in conifer oleoresin secretions and volatile emissions; these compounds contribute to biotic and abiotic stress defense against herbivores and pathogens.
  Evidence for the pathway: experimental (PMID:23679205)
